Siderophore biosynthesis in Staphylococcus aureus (strain N315)

Class: Siderophore biosynthesis

Member: N-(2-amino-2-carboxyethyl)-L-glutamate synthase, gene sbnA (SA0112), UniProt Q99X99, EC 2.5.1.140
  O-phospho-L-serine + L-glutamate = N-[(2S)-2-amino-2-carboxyethyl]-L-glutamate + phosphate + H(+) [RHEA:52384]
  Cofactors: pyridoxal 5'-phosphate
  Function: Catalyzes the synthesis of N-((2S)-2-amino-2-carboxyethyl)-L-glutamate (ACEGA) from O-phospho-L-serine and L-glutamate. Involved in the biosynthesis of L-2,3-diaminopropionic acid (L-Dap), a precursor of staphyloferrin B and antibiotics.
  Evidence for the pathway: by similarity
